1-Alkenylglycerophosphoethanolamine (cpd02822) in ModelSEED biochemistry

formula C7H15NO6PR, charge 0, mass 240.0; SMILES */C=C\OC[C@@H](O)COP(=O)([O-])OCC[NH3+]

Synonyms: 1-(1-Alkenyl)-sn-glycero-3-phosphoethanolamine; 1-O-(1Z-alkenyl)-sn-glycero-3-phosphoethanolamine; 1-O-(Z)-alk-1-enyl-sn-glycero-3-phosphoethanolamine zwitterion; 1-[(1Z)-alk-1-enyl]-sn-glycero-3-phosphoethanolamine zwitterion

KEGG C04635; ChEBI 77288

Formed in:
- H2O + Plasmenylethanolamine <=> Carboxylic acid + 1-Alkenylglycerophosphoethanolamine (rxn07256, EC 3.1.1.4)
- H2O + 1-O-(1Z-alkenyl)-2-acyl-sn-glycero-3-phosphoethanolamine <=> 1-Alkenylglycerophosphoethanolamine + a carboxylate (rxn50481)
Consumed in:
- H2O + 1-Alkenylglycerophosphoethanolamine <=> Glycerophosphoethanolamine + RCHO (rxn06374, EC 3.3.2.5)
- 1-Alkenylglycerophosphoethanolamine + Acyl-CoA <=> CoA + Plasmenylethanolamine (rxn06686, EC 2.3.1.121)
- H2O + 1-Alkenylglycerophosphoethanolamine <=> H+ + Phosphoethanolamine + 1-(1-Alkenyl)-sn-glycerol (rxn07257, EC 3.1.4.-)
- H2O + 1-Alkenylglycerophosphoethanolamine <=> H+ + Aminoethanol + 1-(1-Alkenyl)-sn-glycero-3-phosphate (rxn07265, EC 3.1.4.39)
- 1-Alkenylglycerophosphoethanolamine + an acyl-CoA <=> CoA + 1-O-(1Z-alkenyl)-2-acyl-sn-glycero-3-phosphoethanolamine (rxn49046)
- H2O + 1-Alkenylglycerophosphoethanolamine <=> Glycerophosphoethanolamine + a 2,3-saturated aldehyde (rxn49105)
- Oleoyl-CoA + 1-Alkenylglycerophosphoethanolamine <=> CoA + 1-O-(1Z)-alkenyl-2-(9Z)-octadecenoyl-sn-glycero-3-phosphoethanolamine (rxn50691)
- Arachidonyl-CoA + 1-Alkenylglycerophosphoethanolamine <=> CoA + 1-O-(1Z)-alkenyl-2-(5Z,8Z,11Z,14Z)-eicosatetraenoyl-sn-glycero-3-phosphoethanolamine (rxn50692)
- Palmitoyl-CoA + 1-Alkenylglycerophosphoethanolamine <=> CoA + 1-O-(1Z)-alkenyl-2-hexadecanoyl-sn-glycero-3-phosphoethanolamine (rxn50718)
- strcoa + 1-Alkenylglycerophosphoethanolamine <=> CoA + 1-O-(1Z)-alkenyl-2-octadecanoyl-sn-glycero-3-phosphoethanolamine (rxn50719)
- Octanoyl-CoA + 1-Alkenylglycerophosphoethanolamine <=> CoA + 1-O-(1Z)-alkenyl-2-octanoyl-sn-glycero-3-phosphoethanolamine (rxn50720)
- 1-Alkenylglycerophosphoethanolamine + 1-O-hexadecyl-2-acetyl-sn-glycero-3-phosphocholine <=> 1-O-hexadecyl-sn-glycero-3-phosphocholine + 1-O-(1Z-alkenyl)-2-acetyl-sn-glycero-3-phosphoethanolamine (rxn51385)
- 1-Alkenylglycerophosphoethanolamine + 1-O-alkyl-2-acyl-sn-glycero-3-phosphocholine <=> 1-Alkyl-sn-glycero-3-phosphocholine + 1-O-(1Z-alkenyl)-2-acyl-sn-glycero-3-phosphoethanolamine (rxn51961)
- 1-Palmitoylglycerophosphocholine + 1-Alkenylglycerophosphoethanolamine <=> Glycerophosphocholine + 1-O-(1Z)-alkenyl-2-hexadecanoyl-sn-glycero-3-phosphoethanolamine (rxn55531)
- 1-Alkenylglycerophosphoethanolamine + 1-hexadecanoyl-2-(5Z,8Z,11Z,14Z-eicosatetraenoyl)-sn-glycero-3-phosphocholine <=> 1-Palmitoylglycerophosphocholine + 1-O-(1Z)-alkenyl-2-(5Z,8Z,11Z,14Z)-eicosatetraenoyl-sn-glycero-3-phosphoethanolamine (rxn55533)
- 1-Alkenylglycerophosphoethanolamine + 1-16:0-2-18:2-phosphatidylcholine <=> 1-Palmitoylglycerophosphocholine + 1-O-(1Z-alkenyl)-2-(9Z,12Z-octadecadienoyl)-sn-glycero-3-phosphoethanolamine (rxn55534)